coelenterazine h dioxetanone = excited coelenteramide h monoanion + CO2 + H(+)
Rhea reaction RHEA:54124

Left side:
- coelenterazine h dioxetanone: CHEBI:138063; formula C26H21N3O4, charge 0; SMILES O=C1OOC1(Cc1ccccc1)Nc1ncc(-c2ccc(O)cc2)nc1Cc1ccccc1
Right side:
- excited coelenteramide h monoanion [oxidized Renilla luciferin(1−)]: CHEBI:138275; formula C25H20N3O2, charge -1; SMILES O=C(Cc1ccccc1)[N-]c1ncc(-c2ccc(O)cc2)nc1Cc1ccccc1
- CO2 [carbon dioxide]: CHEBI:16526; formula CO2, charge 0; SMILES O=C=O
- H(+) [hydron]: CHEBI:15378; formula H, charge 1; SMILES [H+]
Reaction SMILES (left to right): O=C1OOC1(CC1=CC=CC=C1)NC1=C(CC2=CC=CC=C2)N=C(C2=CC=C(O)C=C2)C=N1>>O=C(CC1=CC=CC=C1)[N-]C1=C(CC2=CC=CC=C2)N=C(C2=CC=C(O)C=C2)C=N1.O=C=O.[H+]
Status: approved, chemically balanced.
Cross-references: MetaCyc RXN-18866
Comment: RHEA:54124 part of RHEA:14765

Literature: PMID:236561, PMID:237531, PMID:17980388, PMID:33174, PMID:1674607, PMID:4149963, PMID:4154104
